DNA repair/ recombination/ based on similarity

Organism: Bacillus subtilis 168
Source: SubtiWiki functional category

Genes and their functions:
- aag (BSU_38620): DNA repair, survival of stress conditions
   product: hypoxanthine-DNA glycosylase
   reaction: binds to 8-oxoG, abasic, and RNA base DNA lesions [PMID 37250769]; removes hypoxanthine, 3-alkylated purines, and 1,N6-ethenoadenine from DNA; hypoxanthine and 1,N6-ethenoadenine are the preferred substrates [PMID 14729667]; protects sporulating cells from cytotoxic and genotoxic effects of MMS [PMID 27698084]
   localization: forespore [PMID 27698084]
- recJ (BSU_27620): replication fork maintenance
   product: single-strand DNA-specific exonuclease
   cofactors: Mn2+ [PMID 27058167]
   localization: associated with the replisome [PMID 21170359]; bound to replication forks, but also assembles at many sites on the nucleoid upon DNA damage induction [PMID 30401797]
- recQ (BSU_19220): replication fork maintenance
   product: ATP-dependent DNA helicase
   reaction: unwinds covalently closed ds DNA (in complex with SSB) [PMID 10360177]; RecQ controls Topo III (de)catenation activity [PMID 11497238, 10360177]; ATP + H2O => ADP + H+ + phosphate (according to UniProt)
   localization: associated with the replisome [PMID 17853894]
- yefB (BSU_06740): unknown
- yefC (BSU_06750): unknown
- yfjP (BSU_08010): unknown
   EC: 3.2.2.21
   reaction: Hydrolysis of alkylated DNA, releasing 3-methyladenine, 3-methylguanine, 7-methylguanine and 7-methyladenine (according to UniProt)
- yhaO (BSU_09910): unknown
   localization: cytoplasm (Homogeneous) [PMID 16479537]
- yhaZ (BSU_09810): unknown
   reaction: binds to 8-oxoG, abasic, and RNA base DNA lesions [PMID 37250769]
- yjcD (BSU_11820): unknown
   reaction: ATP + H2O => ADP + H+ + phosphate (according to UniProt)
   localization: cytoplasm (according to Swiss-Prot)
- yjhB (BSU_12190): unknown
- yneB (BSU_17870): unknown
- yobH (BSU_18930): unknown
- yorK (BSU_20350): unknown
   product: single-strand DNA-specific exonuclease
   modification: phosphorylation on Tyr-473 [PMID 17218307]
- yozK (BSU_18940): unknown
- yozL (BSU_18950): unknown
- ypvA (BSU_22150): unknown
   reaction: ATP + H2O => ADP + H+ + phosphate (according to UniProt)
- yqxK (BSU_23600): unknown
   reaction: binds to abasic DNA lesions [PMID 37250769]

Parent categories: Information processing > Genetics
